GPLD1: pathway-derived functional interactions
Reactome functional interaction network. Organism: Homo sapiens.

- GPLD1 acts on [activation] CLTA, CLTB, COPA, KDELR2, KDELR3, PLAUR.
- GPLD1 acts on [catalysis] ALPG, ALPI, ALPL, ART3, ART4, BST1, CD109, CD52, CEACAM5, CEACAM7, CNTN3, CNTN4, CNTN5, CPM, FCGR3B, FOLR2, GP2, GPIHBP1, IZUMO1R, LSAMP, LY6D, LY6E, LY6G6C, LY6G6D, LY6H, LY6K, LYPD1, LYPD2, LYPD3, LYPD4, LYPD5, LYPD6B, LYPD8, MDGA1, MDGA2, MELTF, MSLN, NEGR1, NRN1, NRN1L, NTM, NTNG1, NTNG2, OPCML, OTOA, PLET1, PRND, PRSS21, PRSS41, PSCA, RAET1G, RAET1L, RECK, RTN4RL1, RTN4RL2, SPACA4, SPRN, TECTA, TECTB, TEX101, THY1, ULBP2, VNN1, VNN2, XPNPEP2.